Kinetic measurements of one enzymatic reaction
Bacillus subtilis: 2-hydroxymuconate tautomerase (EC 5.3.2.6), ywhB (P70994). Source: Kinetic and stereochemical analysis of YwhB, a 4-oxalocrotonate tautomerase homologue in Bacillus subtilis: mechanistic implications for the YwhB- and 4-oxalocrotonate tautomerase-catalyzed reactions (PMID 17902707).
  - forward direction; rate law Michaelis-Menten; recombinant; pH 7.3, 23 °C; concentration(2-Hydroxymuconate) 3e-05 to 0.0006 M, kcat 10 ± 1 s^-1, concentration(unknown compound) 0.14 mg/ml, Km(2-Hydroxymuconate) 7.6e-05 ± 1.7e-05 M, kcat/Km(2-Hydroxymuconate) 1.3e+05 ± 3e+04 M^-1 s^-1
  - forward direction; rate law Michaelis-Menten; recombinant; pH 7.3, 23 °C; Km(2-Hydroxymuconate) 0.00094 ± 7e-05 M, kcat 26 ± 1.4 s^-1, kcat/Km(2-Hydroxymuconate) 2.8e+04 ± 2000 M^-1 s^-1
Leptothrix cholodnii: 2-hydroxymuconate tautomerase (EC 5.3.2.6), Lcho_3339 (B1Y2E4).
  - forward direction; recombinant; pH 7.3, 24 °C; kcat 2400 ± 100 s^-1, concentration(2-Hydroxymuconate) 2e-05 to 0.0002 M, kcat/Km(2-Hydroxymuconate) 1.4e+07 ± 2e+06 M^-1 s^-1, concentration(unknown compound) 1.75e-09 M, Km(2-Hydroxymuconate) 0.00017 ± 2e-05 M
Pseudomonas putida: 2-hydroxymuconate tautomerase (EC 5.3.2.6), xylH (Q01468).
  - forward direction; recombinant; pH 7.3, 24 °C; kcat/Km(2-Hydroxymuconate) 2.1e+07 ± 2e+06 M^-1 s^-1, Km(2-Hydroxymuconate) 0.0001 ± 1e-05 M, kcat 2100 ± 100 s^-1, concentration(2-Hydroxymuconate) 2e-05 to 0.0002 M, concentration(unknown compound) 4e-09 M

Reaction: 2-Hydroxymuconate <-> (Z)-5-Oxohex-2-enedioate (SABIO-RK)